Relations of Homo sapiens NAD(P)H in HumanCyc, through Pathway Commons
The pairs below are inferred automatically from reactions and complexes. Any citations are for those, not for the pair itself.

NAD(P)H is used to produce hydrogen peroxide.
NAD(P)H reacts with dioxygen; hydron.